A KEGG ortholog group

## Functional classification
KEGG Orthology (KO) > Brite Hierarchies > Protein families: genetic information processing > Mitochondrial biogenesis
Mitochondrial biogenesis > Mitochondrial DNA transcription, translation, and replication factors > Mitochondrial transcription and translation factors > Other mitochondrial DNA transcription and translation factors

The ortholog described above: endoribonuclease LACTB2
KEGG ortholog K16639
Symbol: LACTB2
EC: 3.1.27.-

## Genes in model organisms
Homo sapiens (human): LACTB2
Mus musculus (house mouse): Lactb2
Drosophila melanogaster (fruit fly): CG12375
Caenorhabditis elegans (nematode): Y53F4B.39
Rattus norvegicus (rat): Lactb2
Danio rerio (zebrafish): lactb2

## Cross-references
COG: COG0491

## References
Levy S et al. Identification of LACTB2, a metallo-beta-lactamase protein, as a human mitochondrial endoribonuclease. Nucleic Acids Res 44:1813-32 (2016) doi:10.1093/nar/gkw050
